Curated chemical-gene interactions, Comparative Toxicogenomics Database
Organism: Mus musculus

The compound results in increased expression of protein:
- Ccl2, Tnf (PMID 34774977)

Interactions in context:
- Berberine promotes the reaction [[Water deficiency co-treated with NG-Nitroarginine Methyl Ester co-treated with Indomethacin co-treated with the compound] results in increased expression of BECN1 protein] (PMID 38705399)
- [Water deficiency co-treated with NG-Nitroarginine Methyl Ester co-treated with Indomethacin co-treated with the compound] results in increased expression of BECN1 protein (PMID 38705399)
- Berberine promotes the reaction [[Water deficiency co-treated with NG-Nitroarginine Methyl Ester co-treated with Indomethacin co-treated with the compound] results in increased expression of BNIP3 protein] (PMID 38705399)
- [Water deficiency co-treated with NG-Nitroarginine Methyl Ester co-treated with Indomethacin co-treated with the compound] results in increased expression of BNIP3 protein (PMID 38705399)
- Berberine inhibits the reaction [[Water deficiency co-treated with NG-Nitroarginine Methyl Ester co-treated with Indomethacin co-treated with the compound] results in increased expression of and results in increased cleavage of CASP1 protein] (PMID 38705399)
- Berberine inhibits the reaction [[Water deficiency co-treated with NG-Nitroarginine Methyl Ester co-treated with Indomethacin co-treated with the compound] results in increased expression of CASP1 mRNA] (PMID 38705399)
- [Water deficiency co-treated with NG-Nitroarginine Methyl Ester co-treated with Indomethacin co-treated with the compound] results in increased expression of and results in increased cleavage of CASP1 protein (PMID 38705399)
- [Water deficiency co-treated with NG-Nitroarginine Methyl Ester co-treated with Indomethacin co-treated with the compound] results in increased expression of CASP1 mRNA (PMID 38705399)
- Berberine inhibits the reaction [[Water deficiency co-treated with NG-Nitroarginine Methyl Ester co-treated with Indomethacin co-treated with the compound] results in increased expression of CCL2 mRNA] (PMID 38705399)
- [Water deficiency co-treated with NG-Nitroarginine Methyl Ester co-treated with Indomethacin co-treated with the compound] results in increased expression of CCL2 mRNA (PMID 38705399)
- Berberine inhibits the reaction [[Water deficiency co-treated with NG-Nitroarginine Methyl Ester co-treated with Indomethacin co-treated with the compound] results in increased expression of CST3 protein] (PMID 38705399)
- [Water deficiency co-treated with NG-Nitroarginine Methyl Ester co-treated with Indomethacin co-treated with the compound] results in increased expression of CST3 protein (PMID 38705399)
- Berberine inhibits the reaction [[Water deficiency co-treated with NG-Nitroarginine Methyl Ester co-treated with Indomethacin co-treated with the compound] results in increased expression of HMGB1 protein] (PMID 38705399)
- [Water deficiency co-treated with NG-Nitroarginine Methyl Ester co-treated with Indomethacin co-treated with the compound] results in increased expression of HMGB1 protein (PMID 38705399)
- Berberine inhibits the reaction [[Water deficiency co-treated with NG-Nitroarginine Methyl Ester co-treated with Indomethacin co-treated with the compound] results in increased expression of IL1B mRNA] (PMID 38705399)
- Berberine inhibits the reaction [[Water deficiency co-treated with NG-Nitroarginine Methyl Ester co-treated with Indomethacin co-treated with the compound] results in increased expression of IL1B protein] (PMID 38705399)
- [Water deficiency co-treated with NG-Nitroarginine Methyl Ester co-treated with Indomethacin co-treated with the compound] results in increased expression of IL1B mRNA (PMID 38705399)
- [Water deficiency co-treated with NG-Nitroarginine Methyl Ester co-treated with Indomethacin co-treated with the compound] results in increased expression of IL1B protein (PMID 38705399)
- Berberine inhibits the reaction [[Water deficiency co-treated with NG-Nitroarginine Methyl Ester co-treated with Indomethacin co-treated with the compound] results in increased expression of IL6 mRNA] (PMID 38705399)
- [Water deficiency co-treated with NG-Nitroarginine Methyl Ester co-treated with Indomethacin co-treated with the compound] results in increased expression of IL6 mRNA (PMID 38705399)
- Berberine inhibits the reaction [[Water deficiency co-treated with NG-Nitroarginine Methyl Ester co-treated with Indomethacin co-treated with the compound] results in increased expression of NLRP3 mRNA] (PMID 38705399)
- Berberine inhibits the reaction [[Water deficiency co-treated with NG-Nitroarginine Methyl Ester co-treated with Indomethacin co-treated with the compound] results in increased expression of NLRP3 protein] (PMID 38705399)
- [Water deficiency co-treated with NG-Nitroarginine Methyl Ester co-treated with Indomethacin co-treated with the compound] results in increased expression of NLRP3 mRNA (PMID 38705399)
- [Water deficiency co-treated with NG-Nitroarginine Methyl Ester co-treated with Indomethacin co-treated with the compound] results in increased expression of NLRP3 protein (PMID 38705399)
- Berberine inhibits the reaction [[Water deficiency co-treated with NG-Nitroarginine Methyl Ester co-treated with Indomethacin co-treated with the compound] results in increased expression of PYCARD mRNA] (PMID 38705399)
- [Water deficiency co-treated with NG-Nitroarginine Methyl Ester co-treated with Indomethacin co-treated with the compound] results in increased expression of PYCARD mRNA (PMID 38705399)
- [Berberine co-treated with Water deficiency co-treated with NG-Nitroarginine Methyl Ester co-treated with Indomethacin co-treated with the compound] results in increased expression of SQSTM1 protein (PMID 38705399)
- Berberine inhibits the reaction [[Water deficiency co-treated with NG-Nitroarginine Methyl Ester co-treated with Indomethacin co-treated with the compound] results in increased expression of TNF mRNA] (PMID 38705399)
- [Water deficiency co-treated with NG-Nitroarginine Methyl Ester co-treated with Indomethacin co-treated with the compound] results in increased expression of TNF mRNA (PMID 38705399)

Effects on cell and tissue processes:
- Berberine promotes the reaction [[Water deficiency co-treated with NG-Nitroarginine Methyl Ester co-treated with Indomethacin co-treated with the compound] results in increased autophagosome], in Kidney (PMID 38705399)
- [Water deficiency co-treated with NG-Nitroarginine Methyl Ester co-treated with Indomethacin co-treated with the compound] results in increased autophagosome, in Kidney (PMID 38705399)
- [[Water deficiency co-treated with NG-Nitroarginine Methyl Ester co-treated with Indomethacin co-treated with the compound] results in increased autophagy] which results in increased autophagosome, in Kidney (PMID 38705399)
- [Water deficiency co-treated with NG-Nitroarginine Methyl Ester co-treated with Indomethacin co-treated with the compound] results in increased autophagy, in Kidney (PMID 38705399)
- Berberine inhibits the reaction [[[Water deficiency co-treated with NG-Nitroarginine Methyl Ester co-treated with Indomethacin co-treated with the compound] affects creatinine metabolic process] which results in increased abundance of Creatine], in Urine (PMID 38705399)
- [Water deficiency co-treated with NG-Nitroarginine Methyl Ester co-treated with Indomethacin co-treated with the compound] affects creatinine metabolic process, in Serum (PMID 38705399)
- [Water deficiency co-treated with NG-Nitroarginine Methyl Ester co-treated with Indomethacin co-treated with the compound] affects creatinine metabolic process, in Urine (PMID 38705399)
- [[Water deficiency co-treated with NG-Nitroarginine Methyl Ester co-treated with Indomethacin co-treated with the compound] affects creatinine metabolic process] which results in increased abundance of Creatine, in Serum (PMID 38705399)
- [[Water deficiency co-treated with NG-Nitroarginine Methyl Ester co-treated with Indomethacin co-treated with the compound] affects creatinine metabolic process] which results in increased abundance of Creatine, in Urine (PMID 38705399)
- Berberine inhibits the reaction [[[Water deficiency co-treated with NG-Nitroarginine Methyl Ester co-treated with Indomethacin co-treated with the compound] affects glutathione metabolic process] which results in decreased abundance of Glutathione], in Kidney Cortex (PMID 38705399)
- [Water deficiency co-treated with NG-Nitroarginine Methyl Ester co-treated with Indomethacin co-treated with the compound] affects glutathione metabolic process, in Kidney Cortex (PMID 38705399)
- [[Water deficiency co-treated with NG-Nitroarginine Methyl Ester co-treated with Indomethacin co-treated with the compound] affects glutathione metabolic process] which results in decreased abundance of Glutathione, in Kidney Cortex (PMID 38705399)
- the compound results in increased inflammatory response, in Skin (PMID 34774977)
- Berberine inhibits the reaction [[[Water deficiency co-treated with NG-Nitroarginine Methyl Ester co-treated with Indomethacin co-treated with the compound] results in increased lipid oxidation] which results in increased abundance of Malondialdehyde], in Kidney Cortex (PMID 38705399)
- [Water deficiency co-treated with NG-Nitroarginine Methyl Ester co-treated with Indomethacin co-treated with the compound] results in increased lipid oxidation, in Kidney Cortex (PMID 38705399)
- [[Water deficiency co-treated with NG-Nitroarginine Methyl Ester co-treated with Indomethacin co-treated with the compound] results in increased lipid oxidation] which results in increased abundance of Malondialdehyde, in Kidney Cortex (PMID 38705399)
- [Water deficiency co-treated with NG-Nitroarginine Methyl Ester co-treated with Indomethacin co-treated with the compound] results in increased mitophagy, in Kidney (PMID 38705399)
- [Berberine co-treated with Water deficiency co-treated with NG-Nitroarginine Methyl Ester co-treated with Indomethacin co-treated with the compound] results in increased superoxide dismutase activity, in Kidney Cortex (PMID 38705399)

Compound: Iohexol (MeSH D007472)
